crocetin biosynthesis

Organisms with evidence: Crocus sativus
Source: MetaCyc

Identifier: PWY-5397
Synonyms: safranal biosynthesis
Pathway class: Apocarotenoid Biosynthesis
Linked pathways: zeaxanthin -> superpathway of carotenoid biosynthesis in plants; picrocrocin -> safranal; crocetin -> crocetin esters biosynthesis
Expected taxonomic range: Jacquinia; Lamiaceae; Rubiaceae; Iridaceae

Steps:
1. zeaxanthin + oxygen => β-citraurin + 3β-hydroxy-β-cyclocitral (RXN-15979)
   enzyme: zeaxanthin 7,8-dioxygenase [Crocus sativus], encoded by CCD2 (B7SNW1); located in cytosol
2. β-citraurin + oxygen => 8',8-diapocarotene-8',8-dial + 3β-hydroxy-β-cyclocitral (RXN-15980)
   enzyme: β-citraurin 7,8-dioxygenase [Crocus sativus], encoded by CCD2 (B7SNW1); located in cytosol
3. UDP-α-D-glucose + 3β-hydroxy-β-cyclocitral => H+ + picrocrocin + UDP (EC 2.4.1.-; RXN-8477)
   no enzyme is linked to this step in the database
   follows step 1
4. picrocrocin + heat => safranal + D-glucopyranose (EC 4.2.99.-; RXN-15978; spontaneous)
5. 8',8-diapocarotene-8',8-dial + 2 oxidized unknown electron carrier + 2 H2O => crocetin + 2 reduced unknown electron carrier + 2 H+ (EC 1.2.-.-; RXN-8470)
   no enzyme is linked to this step in the database
   follows step 2

Genes (1): CCD2
